Pathway figure: Metabolic-targeted therapeutic interventions for cardiac functional recovery
Paper: Energy metabolism in cardiovascular diseases: unlocking the hidden powerhouse of cardiac pathophysiology. Li Chen, et al. Front Endocrinol (Lausanne). 2025;16(NA). PMC12176563, F4
Automatic matches of the figure's words to Homo sapiens gene names (unchecked): IMPACT, DPP4, SIRT1, GIP, C3

Caption: Metabolic-targeted therapeutic interventions for cardiac functional recovery. (A) Ranolazine. (B) Trimetazidine. (C) Dichloroacetate (DCA). (D) Glucagon-Like Peptide-1 (GLP-1). (E) Nicotinamide Mononucleotide (NMN). (F) Dipeptidyl Peptidase-4 (DPP-4) Inhibitors. (G) Elamipretide. (H) AMPK Activators AMPK Activators. (I) Pyruvate Dehydrogenase Kinase 4 (PDK4) Inhibitors. (J) Resveratrol (RE). Figure 4 outlines metabolic-targeted therapeutic interventions for cardiac functional recovery. Panel (A) (Ranolazine) highlights its inhibition of fatty acid oxidation (FAO) to optimize myocardial oxygen utilization and alleviate angina symptoms. Panel (B) (Trimetazidine) emphasizes suppression of CPT1-mediated FA transport and enhanced pyruvate dehydrogenase (PDH) activity to shift substrate utilization toward glucose. Panel (C) (Dichloroacetate/DCA) illustrates PDH activation to promote pyruvate oxidation and improve lactate clearance. Panel (D) (GLP-1) focuses on enhancing myocardial contractility and circulation efficiency through metabolic regulation. Panel (E) (NMN) depicts NAD+ biosynthesis to restore mitochondrial homeostasis and activate Sirt1-dependent cardioprotective pathways. Panel (F) (DPP-4 inhibitor) showing enhanced peptide hormones function and increased insulin secretion. Panel (G) (Elamipretide) stabilizes mitochondrial supercomplexes (CI/CIII/CIV) to enhance OXPHOS efficiency. Panel (H) (Metformin) promotes the uptake and utilization of glucose by the liver, adipose tissue and muscles to regulate energy balance. Panel (I) (PDK4 Inhibitors) (PDK4 inhibitor) targets PDK4 to improve energy metabolism to alleviate atherosclerosis. Panel (J) (Resveratrol/RE) emphasizes antioxidant and anti-inflammatory effects to regulate blood lipids and inhibit atherosclerosis
